Organism: Pseudomonas savastanoi (Pseudomonas syringae pv. savastanoi)

Sub-pathway: glycolate from 2-phosphoglycolate
Step 1 of 1: Probable phosphoglycolate phosphatase, gene gph, UniProt P42510, EC 3.1.3.18
  2-phosphoglycolate + H2O = glycolate + phosphate [RHEA:14369]
  Cofactors: Mg(2+)
  Function: Specifically catalyzes the dephosphorylation of 2-phosphoglycolate. Is involved in the dissimilation of the intracellular 2-phosphoglycolate formed during the DNA repair of 3'-phosphoglycolate ends, a major class of DNA lesions induced by oxidative stress (By similarity).

Pathway: glycolate biosynthesis (organic acid metabolism) in Pseudomonas savastanoi (Pseudomonas syringae pv. savastanoi).
